Pathway figure: Pluripotency-Associated microRNAs in Early Vertebrate Embryos and Stem Cells
Paper: Pluripotency-Associated microRNAs in Early Vertebrate Embryos and Stem Cells. Pouneh Maraghechi, et al. Genes (Basel). 2023 Jul;14(7):1434. PMC10379376, F5
Possible Homo sapiens genes, matched automatically to the figure's text: DNMT3B, ASH1L, TCF3, SOX2, AKT1, EZH2, SUZ12, NANOG, LATS2, WEE1

Caption: Main targets of miR-290/294 cluster. The miR-290/295 cluster modulates both stemness and differentiation characteristics of mouse ESCs and embryos by regulating cell cycle, de novo DNA methylation, apoptosis, and transcription of pluripotent-associated transcription factors. The cytoplasmic mature miR-290/295 members maintain pluripotency of mESC by accelerating G1 and extending S phase through direct targeting of cell cycle inhibitors such as p21, Lats2, Wee1, and Fbxl5, and also repressing S/G2 transition. These mature miRNAs also incorporate Prc2, Ezh2 and Suz12 into promoters of bivalent differentiation genes. The miR-290/295 cluster together with miR-302/376 promote transition from naïve to primed pluripotency by enhancing the activity of MEK pathway through direct repression of Akt1. These mature miRNAs partially favor pluripotency upon differentiation by direct targeting of Dkk-1, a Wnt pathway inhibitor, resulting in upregulation of c-Myc. The mature miR-290/295 gene products also modulate DNA methylation in the pre-implantation embryos by targeting of Rbl2 and subsequent inhibition of Dnmt3b. The miR-290/295 cluster also enhances the reprogramming of somatic cells and the quality of mouse iPSCs through post-transcriptional suppression of Ash1l expression and consequently downregulation of HOX genes, which in turn promote reprogramming through polycomb-mediated gene silencing.
